Pathway: ethanol degradation
Organism: Alternaria alternata (Alternaria rot fungus) (Torula alternata)

Class: Alcohol metabolism

Sub-pathway: acetate from ethanol
Step 2 of 2: Aldehyde dehydrogenase, gene ALTA10, UniProt P42041, EC 1.2.1.3
  an aldehyde + NAD(+) + H2O = a carboxylate + NADH + 2 H(+) [RHEA:16185]
  Location: Cytoplasm
